MNXR101172: Lysophospholipase L2 (acyltransferase, 2-acyl-glycerophosphoethanolamine, n-C16:0)

Reaction: glycerophosphatidylethanolamine (MNXM1364224) + H(+) (MNXM1) + Acyl phosphatidylglycerol (n-C16:0) (MNXM735478) = 2-hexadecanoyl-sn-glycero-3-phosphoethanolamine (MNXM34810) + dipalmitoyl phosphatidylglycerol (MNXM734041)
Mass and charge balanced.
Compounds:
- glycerophosphatidylethanolamine (MNXM1364224; chebi:52330), C5H14NO6P, charge 0, SMILES NCCOP(=O)(O)OCC(O)CO
- H(+) (MNXM1; mnx:PROTON), H, charge 1, SMILES [H+]
- Acyl phosphatidylglycerol (n-C16:0) (MNXM735478; biggM:apg160), C54H104O11P, charge -1, SMILES CCCCCCCCCCCCCCCC(=O)OCC(O)COP(=O)([O-])OCC(COC(=O)CCCCCCCCCCCCCCC)OC(=O)CCCCCCCCCCCCCCC
- 2-hexadecanoyl-sn-glycero-3-phosphoethanolamine (MNXM34810; chebi:131743), C21H44NO7P, charge 0, SMILES CCCCCCCCCCCCCCCC(=O)O[C@H](CO)COP(=O)(O)OCCN
- dipalmitoyl phosphatidylglycerol (MNXM734041; chebi:60724), C38H75O10P, charge 0, SMILES CCCCCCCCCCCCCCCC(=O)OCC(COP(=O)(O)OCC(O)CO)OC(=O)CCCCCCCCCCCCCCC

The same reaction in each source database:
- BiGG LPLIPAL2ATE160 (Lysophospholipase L2 (acyltransferase, 2-acyl-glycerophosphoethanolamine, n-C16:0)): Acyl phosphatidylglycerol (n-C16:0) + Sn-Glycero-3-phosphoethanolamine = 2-Acyl-sn-glycero-3-phosphoethanolamine (n-C16:0) + Phosphatidylglycerol (dihexadecanoyl, n-C16:0)
